Copper
Perca flavescens, Comparative Toxicogenomics Database, MeSH D003300

Copper results in increased expression of mRNA:
- 143B1, ATP5MC1, C1QC, C1QL1, C1QL2, CALR, CEBPB, CIRBP, CLDN4, EIF4A1, FKBP5, GSTT1, HBA1, HSP90B1, PPIB, PPIL4, RL15, RL19, RL23A, RPL10A, RPL11, RPL18A, RPL22, RPL24, RPL27, RPL28, RPL32, RPL34, RPLP0, RPS17, RPS25, RPS3.L, RS13, RS2, RSSA, SLC25A5, TALDO (PMID 25646894)

Copper results in decreased expression of mRNA:
- ALAS2, ATP1A1, ATP1B1, BTG1, CALM2, CCPG1, CISD1, CYP24A1, DAPL1, H1-0, HBA1, HMGB1, MSMO1, PALS1A, PGRMC1, SERPIND1, SOD1, TACD2, TDH, TUBB4A, UBQLN4 (PMID 25646894)
